Type: protein
Organism: Homo sapiens

Curated causal relations that act on it:
1. ERG (Transcriptional regulator ERG) increases the expression of [this protein] by transcriptional regulation (indirect).
  Evidence (PMID 22235125; Homo sapiens): It has been shown that ERG is a positive regulator of several EC-restricted genes including VE-cadherin, [this protein], and von Willebrand factor, and a negative regulator of other genes such as interleukin (IL)-8 and intercellular adhesion molecule (ICAM)-1.
2. SP1 (Transcription factor Sp1) increases the expression of [this protein] by transcriptional regulation (indirect).
  Evidence (PMID 21146604; Homo sapiens, hepatic stellate cell): In hepatic stellate cells, TGF-β1 upregulates [this protein] expression most likely via the ALK5 pathway and requires the SP1 transcription factor.
3. TGFB1 (Transforming growth factor beta-1 proprotein) increases the expression of [this protein] by transcriptional regulation (indirect).
  Evidence (PMID 21146604; Homo sapiens, hepatic stellate cell): In hepatic stellate cells, TGF-β1 upregulates [this protein] expression most likely via the ALK5 pathway and requires the SP1 transcription factor.
4. SRC (Proto-oncogene tyrosine-protein kinase Src) destabilizes [this protein] by phosphorylation at Tyr612 (LLTAALWyIYSHTRS), Tyr614 (TAALWYIySHTRSPS).
  Evidence (PMID 25070888; Homo sapiens, HMEC-1 cell): We identified epidermal growth factor (EGF) and vascular endothelial growth factor (VEGF) as Src-activators that induce [this protein] turnover following (612)YIY(614) phosphorylation.

Regulated entity: ENG
Identifier: P17813
Protein name: Endoglin